# Dihydroneopterin aldolase (folB, b3058, UniProt P0AC16); also called DHNA

Organism: Escherichia coli K-12 MG1655
EC: 4.1.2.25, 5.1.99.8
General function: Involved in dihydroneopterin aldolase activity
Specific function: Catalyzes the conversion of 7,8-dihydroneopterin to 6- hydroxymethyl-7,8-dihydropterin. Can use L-threo-dihydroneopterin and D-erythro-dihydroneopterin as substrates for the formation of 6-hydroxymethyldihydropterin, but it can also catalyze the epimerization of carbon 2' of dihydroneopterin and dihydromonapterin at appreciable velocity

## Reactions
7,8-Dihydroneopterin <=> 7,8-Dihydroneopterin (PMID 21988831)

## Metabolites
2-Amino-4-hydroxy-6-hydroxymethyl-7,8-dihydropteridine; 6-Hydroxymethyl dihydropterin; 7,8-Dihydroneopterin; Glycolaldehyde

## Gene Ontology
Function: aldehyde-lyase activity; carbon-carbon lyase activity; catalytic activity; dihydroneopterin aldolase activity; lyase activity
Process: cellular aromatic compound metabolic process; cellular metabolic process; folic acid and derivative metabolic process; metabolic process

## References
PMID 9278503, PMID 8389741, PMID 9651328, PMID 16738553